CDK2: pathway-derived functional interactions
Reactome functional interaction network. Organism: Homo sapiens.

CDK2 acts on [activation, catalysis, inhibition, same complex, same reaction, shared input] CDKN1B.
CDK2 acts on [activation, catalysis] FOXM1, MDM2, TP53.
CDK2 acts on [activation, same complex, shared input] E2F5.
CDK2 acts on [activation] ABL1, BARD1, BRCA1, FOXO1, POLA1, POLA2, POLE, POLE2, POLE3, POLE4, PRIM1, PRIM2, RRN3, SMAD3, SMAD4, TP73.
CDK2 acts on [catalysis, same complex, shared input] CDC6, MCM2, MCM3, MCM4, MCM5, MCM6, MCM7, MCM8, ORC1, ORC2, ORC3, ORC4, ORC5, ORC6, RPS27A, UBA52, UBB, UBC.
CDK2 acts on [catalysis] CDT1.
CDK2 acts on and is acted on by [activation, catalysis, same complex, same reaction, shared input] CDKN1A.
CDK2 acts on and is acted on by [activation, catalysis] ATR, ATRIP.
CDK2 inhibits (-) [inhibition, same complex, shared input] CCNE1.
CDK2 inhibits (-) [inhibition] DKC1, GAR1, NHP2, NOP10, RTEL1, TERT, WRAP53.
CDK2 inhibits (-) and is acted on by [activation, inhibition] ANKRD28, PPP6C, PPP6R3.
CDK2 is acted on by [activation, same complex, shared input] CABLES1.
CDK2 is acted on by [activation] MAPK1, MAPK3.
CDK2 is acted on by [catalysis, inhibition, same complex, shared input] ANAPC1, ANAPC10, ANAPC11, ANAPC15, ANAPC16, ANAPC2, ANAPC4, ANAPC5, ANAPC7, CDC16, CDC23, CDC26, CDC27, FZR1, UBE2C, UBE2D1, UBE2E1, UBE2S.
CDK2 is acted on by [catalysis, same complex, shared input] WEE1.
CDK2 is acted on by [catalysis] ADRM1, CCNH, CDC25A, CDK7, MNAT1, PSMA1, PSMA2, PSMA3, PSMA4, PSMA5, PSMA6, PSMA7, PSMB1, PSMB2, PSMB3, PSMB4, PSMB5, PSMB6, PSMB7, PSMC1, PSMC2, PSMC3, PSMC4, PSMC5, PSMC6, PSMD1, PSMD11, PSMD12, PSMD13, PSMD14, PSMD2, PSMD3, PSMD6, PSMD7, PSMD8, SEM1.
CDK2 is functionally linked, without direction, to [activation, catalysis, inhibition, same complex, shared input] RB1.
CDK2 is functionally linked, without direction, to [activation, inhibition, same complex, shared input] E2F1, E2F3, TFDP1, TFDP2.
CDK2 is functionally linked, without direction, to [activation, inhibition] E2F2.
CDK2 is functionally linked, without direction, to [catalysis, inhibition] ACD, POT1, TERF1, TERF2, TERF2IP, TINF2.
CDK2 is functionally linked, without direction, to [same complex, shared input] ATM, CCNE2, CDC45, CDC7, CEBPA, CKS1B, CLSPN, CUL1, DBF4, E2F4, KAT5, MCM10, MLH1, MLH3, MRE11, NBN, RAD50, RBBP8, RBL1, RBL2, RPA1, RPA2, RPA3, RPA4, SFN, SKP1, SKP2.
CDK2 is functionally linked, without direction, to [same complex] CCNA2.
CDK2 is functionally linked, without direction, to [same reaction, shared input] CDK4.
CDK2 is functionally linked, without direction, to [same reaction] CCND1, CCND2, CCND3, CDK6, MAPK14, MAPK8, MAPK9, MLST8, MTOR, RPTOR.
CDK2 is functionally linked, without direction, to [shared input] BLM, BRCA2, MSH4, MSH5, SMARCA2, TOP3A.